MNXR206378: reaction in the MetaNetX namespace

Reaction: 1-O-octadecyl-sn-glycero-3-phosphocholine (MNXM1106897) + R total 2 position (MNXM1563867) = 1-alkyl 2-acylglycerol 3-phosphocholine (MNXM1563901) + H2O (WATER)
Not balanced or not checked.
Compounds:
- 1-O-octadecyl-sn-glycero-3-phosphocholine (MNXM1106897; chebi:75216), C26H56NO6P, charge 0, SMILES CCCCCCCCCCCCCCCCCCOC[C@@H](O)COP(=O)([O-])OCC[N+](C)(C)C
- R total 2 position (MNXM1563867; vmhM:Rtotal2), CO2*, charge -1, SMILES [*]C(=O)[O-]
- 1-alkyl 2-acylglycerol 3-phosphocholine (MNXM1563901; vmhM:ak2gchol_hs), C9H19NO7P*2, charge 1, SMILES [*]OC[C@H](COP(=O)(O)OCC[N+](C)(C)C)OC([*])=O
- H2O (WATER; mnx:WATER), H2O, charge 0, SMILES [H]O[H]

The same reaction in each source database:
- VMH PLA2: Water + 1-alkyl 2-acylglycerol 3-phosphocholine => h + R total 2 position + 1-alkyl 2-lysoglycerol 3-phosphocholine
